Atp6v0a4 (MGI:MGI:2153480)
GO-CAM causal activity model. Organism: Mus musculus.

Annotated activities:
- Atp6v0a4 has P-type proton-exporting transporter activity [PMID 11498539]
- Atp6v0a4 acts causally upstream of or within proton transmembrane transport [PMID 11498539]
Other statements:
- Atp6v0a4 (located in apical part of cell (part of collecting duct)) [PMID 11495928]
- Atp6v0a4 (located in apical part of cell (part of ductus deferens)) [PMID 11495928]
- Atp6v0a4 (located in apical part of cell (part of epididymis)) [PMID 11495928]
- Atp6v0a4 (located in apical part of cell (part of renal cortex)) [PMID 11495928]
- Atp6v0a4 (located in apical part of cell (part of renal medulla)) [PMID 11495928]
- Atp6v0a4 (located in brush border (part of renal proximal convoluted tubule)) [PMID 11495928]
- Atp6v0a4 (part of vacuolar proton-transporting V-type ATPase complex) [PMID 11498539]